Methylglyoxal Metabolism in Escherichia coli O83:H1 str. NRG 857C
Subsystem of iNRG857_1313, a genome-scale metabolic model of Escherichia coli O83:H1 str. NRG 857C. It holds 9 reactions and 8 genes.

- Aminoacetone + H2O + O2 → Hydrogen peroxide + Methylglyoxal + Ammonium in the cytosol. Aminoacetone:oxygen oxidoreductase(deaminating)(flavin-containing) (EC 1.4.3.4, 1.4.3.21, 1.4.3.6), no gene assigned.
- H+ + Methylglyoxal + NADPH → Acetol cytosol + NADP+ in the cytosol. Aldose reductase (methylglyoxal) (EC 1.1.1.-), encoded by dkgA [NRG857_14935] or dkgB [NRG857_01030] or NRG857_08920 or NRG857_14890.
- H2O + Methylglyoxal → H+ + D-Lactate in the cytosol. Glyoxalase III (EC 4.2.1.130), no gene assigned.
- H+ + Methylglyoxal + NADH → D-Lactaldehyde + NAD+ in the cytosol. D-Lactaldehyde:NAD+ 1-oxidoreductase (EC 1.1.1.79, 1.1.1.78), encoded by gldA [NRG857_19715].
- H+ + D-Lactaldehyde + NADH ⇌ (R)-Propane-1,2-diol + NAD+ in the cytosol. Lacaldehyde reductase (R-propane-1,2-diol forming) (EC 1.1.1.77), no gene assigned.
- H+ + Methylglyoxal + NADPH → L-Lactaldehyde + NADP+ in the cytosol. L-Lactaldehyde:NADP+ 1-oxidoreductase (EC 1.1.1.283, 1.2.1.49), no gene assigned.
- Reduced glutathione + Methylglyoxal → (R)-S-Lactoylglutathione in the cytosol. Lactoylglutathione lyase (EC 4.4.1.5), encoded by NRG857_08275.
- H2O + (R)-S-Lactoylglutathione → Reduced glutathione + H+ + D-Lactate in the cytosol. Hydroxyacylglutathione hydrolase (EC 3.1.2.6), encoded by NRG857_01055.
- Dihydroxyacetone phosphate → Methylglyoxal + Phosphate in the cytosol. Methylglyoxal synthase (EC 4.2.3.3), encoded by mgsA [NRG857_04380].

Genes: dkgA, dkgB, NRG857_08920, NRG857_14890, NRG857_01055, gldA, NRG857_08275, mgsA